# 3-hydroxybutan-2-one:D-ribose-5-phosphate aldehydetransferase
KEGG reaction R02345

## Equation
Acetoin + D-Ribose 5-phosphate <=> Acetaldehyde + 1-Deoxy-D-altro-heptulose 7-phosphate

## Compounds
- Acetaldehyde (C00084, C2H4O)
- D-Ribose 5-phosphate (C00117, C5H11O8P)
- Acetoin (C00466, C4H8O2)
- 1-Deoxy-D-altro-heptulose 7-phosphate (C04359, C7H15O9P)

## Substrate-product pairs
- D-Ribose 5-phosphate / 1-Deoxy-D-altro-heptulose 7-phosphate (RC00571)
- Acetaldehyde / Acetoin (RC02641)

## Enzymes
- acetoin---ribose-5-phosphate transaldolase (EC 2.2.1.4)

## Cross-references
- RHEA: 21507
